Pathway figure: Complement Factors and their G Protein Coupled Receptors in Neuroprotection and Neurodegeneration
Paper: Complement Factors and their G Protein Coupled Receptors in Neuroprotection and Neurodegeneration. Vijay Yanamadala, et al. Trends Mol Med. ;16(2):69-76. PMC2824068, F1
Candidate Mus musculus genes, from OCR of the figure and alias matching: Tnf, Fasl, Bax

Caption: The Intrinsic pathway is triggered by a disruption in the BAX:Bcl-2 protein ratio at the mitochondrion. Increase in this ratio allows for the homodimerization of BAX, and subsequent Cytochrome c efflux into the cytoplasm activates APAF-1. APAF-1 triggers Caspase 9 activation and the subsequent caspase cascade. The extrinsic pathway is triggered by ligand binding to the death receptors. Receptor activation leads to downstream recruitment of adapter proteins, such as FADD, resulting in the activation of Caspase 8 and the subsequent caspase cascade. Both pathways converge on Caspase 3, leading to apoptosis.
